iECD_1391: Valine, Leucine, and Isoleucine Metabolism
Organism: Escherichia coli BL21(DE3)
16 reactions and 15 genes.

- (R)-2,3-Dihydroxy-3-methylbutanoate -> 3-Methyl-2-oxobutanoate + H2O in the cytosol. Dihydroxy-acid dehydratase (2,3-dihydroxy-3-methylbutanoate) (EC 4.2.1.9), encoded by ilvD. Rhea 24810, 24811; KEGG R04441; MetaNetX MNXR97358.
- 3-Methyl-2-oxobutanoate + Acetyl-CoA + H2O -> 3-Carboxy-3-hydroxy-4-methylpentanoate + CoA + H+ in the cytosol. 2-isopropylmalate synthase (EC 2.3.3.13), encoded by leuA. Rhea 21527, 21525; KEGG R01213; MetaNetX MNXR100879.
- 2-Isopropylmaleate + H2O <-> 3-Carboxy-3-hydroxy-4-methylpentanoate in the cytosol. 2-isopropylmalate hydratase (EC 4.2.1.33), encoded by leuD and leuC. Rhea 16293, 16295; KEGG R03968; MetaNetX MNXR100826.
- 3-Methyl-2-oxobutanoate + L-Alanine <-> Pyruvate + L-Valine in the cytosol. Valine-pyruvate aminotransferase (EC 2.6.1.66), encoded by avtA. Rhea 22915, 22914; KEGG R01215; MetaNetX MNXR105217.
- 2-Oxobutanoate + H+ + Pyruvate -> (S)-2-Aceto-2-hydroxybutanoate + CO2 in the cytosol. 2-aceto-2-hydroxybutanoate synthase (EC 2.2.1.6), encoded by (ilvN and ilvB) or (ilvI and ilvH). Rhea 27657, 27655; KEGG R08648; MetaNetX MNXR95260.
- (S)-2-Aceto-2-hydroxybutanoate + H+ + NADPH <-> (R)-2,3-Dihydroxy-3-methylpentanoate + NADP+ in the cytosol. Ketol-acid reductoisomerase (2-Acetolactate) (EC 1.1.1.86), encoded by ilvC. Rhea 13496, 13494; MetaNetX MNXR100902.
- (R)-2,3-Dihydroxy-3-methylpentanoate -> (S)-3-Methyl-2-oxopentanoate + H2O in the cytosol. Dihydroxy-acid dehydratase (2,3-dihydroxy-3-methylpentanoate) (EC 4.2.1.9), encoded by ilvD. Rhea 27694, 27696; KEGG R05070; MetaNetX MNXR97359.
- 2-Oxoglutarate + L-Isoleucine <-> (S)-3-Methyl-2-oxopentanoate + L-Glutamate in the cytosol. Isoleucine transaminase (EC 2.6.1.42), encoded by ilvE. Rhea 24803, 24802; KEGG R02199; MetaNetX MNXR96228.
- 4-Methyl-2-oxopentanoate + L-Glutamate -> 2-Oxoglutarate + L-Leucine in the cytosol. Leucine transaminase (irreversible) (EC 2.6.1.42, 2.6.1.6, 2.6.1.67), encoded by ilvE or tyrB. Rhea 18323, 18324; KEGG R01090; MetaNetX MNXR96229.
- 2-Oxoglutarate + L-Valine <-> 3-Methyl-2-oxobutanoate + L-Glutamate in the cytosol. Valine transaminase (EC 2.6.1.42, 2.6.1.6), encoded by ilvE. Rhea 24813, 24816; KEGG R01214; MetaNetX MNXR96230.
- H+ + 2 Pyruvate -> (S)-2-Acetolactate + CO2 in the cytosol. Acetolactate synthase (EC 2.2.1.6), encoded by (ilvN and ilvB) or (ilvI and ilvH). Rhea 25252, 25251; KEGG R00226; MetaNetX MNXR95271.
- (R)-2,3-Dihydroxy-3-methylbutanoate + NADP+ <-> (S)-2-Acetolactate + H+ + NADPH in the cytosol. Ketol-acid reductoisomerase (2,3-dihydroxy-3-methylbutanoate) (EC 1.1.1.86, 1.1.1.383), encoded by ilvC. Rhea 22070, 22068; KEGG R04439; MetaNetX MNXR97523.
- 3-Carboxy-2-hydroxy-4-methylpentanoate + NAD+ -> 3-Carboxy-4-methyl-2-oxopentanoate + H+ + NADH in the cytosol. 3-isopropylmalate dehydrogenase (EC 1.1.1.85), encoded by leuB. Rhea 10894, 10893; KEGG R04426; MetaNetX MNXR100878.
- 3-Carboxy-4-methyl-2-oxopentanoate + H+ -> 4-Methyl-2-oxopentanoate + CO2 in the cytosol. 2-Oxo-4-methyl-3-carboxypentanoate decarboxylation (EC 1.1.1.85), spontaneous (no gene). Rhea 25078, 25080; KEGG R01652; MetaNetX MNXR102180.
- 3-Carboxy-2-hydroxy-4-methylpentanoate <-> 2-Isopropylmaleate + H2O in the cytosol. 3-isopropylmalate dehydratase (EC 4.2.1.33), encoded by leuD and leuC. Rhea 10679, 10677; KEGG R04001; MetaNetX MNXR100827.
- L-Threonine -> 2-Oxobutanoate + Ammonium in the cytosol. L-threonine deaminase (EC 4.3.1.19), encoded by tdcB or ilvA. Rhea 22108, 22111; KEGG R00996; MetaNetX MNXR104714.